Rbm24: innate immunity interactions
Curated in InnateDB. Organism: Mus musculus.

Myod1 physically associates with Rbm24 gene (physical association; Rbm24 DNA). chromatin immunoprecipitation assay, embryo, PMID 25217815